TGF-beta-1 complex
Organism: Mus musculus
Complex Portal accession: CPX-821
Also called: TGF-beta-1 homodimer; Tgfb1 complex; Tgfb1 homodimer; Transforming growth factor beta-1
Assembly: Homodimer

Cytokine complex that plays an important role in embryogenesis, tissue development, cell proliferation, differentiation and maturation, immune regulation and carcinogenesis. Binding to form its receptor complex CPX-823) results in the phosphorylation of Tgfbr1 on Thr-185 and Thr-186 by the constitutively active Tgfbr2. Activated Tgfbr1 phosphorylates Smad2 (Q62432) which dissociates from the receptor and activates the canonical SMAD-dependent TGF-beta signaling cascade. Plays an important role in bone remodeling as it is a potent stimulator of osteoblastic bone formation, causing chemotaxis, proliferation and differentiation in committed osteoblasts.

Properties: The 390 amino acid precursor protein is post-translationally cleaved yielding a 112 C-terminal residue protein.

Gene Ontology: transforming growth factor beta complex (GO:0099126); transforming growth factor beta receptor binding (GO:0005160); transforming growth factor beta receptor signaling pathway (GO:0007179); extracellular matrix structural constituent (GO:0005201); extracellular matrix (GO:0031012)

Components:
- Tgfb1 processed chain (Transforming growth factor beta-1 proprotein, UniProt P04202-PRO_0000033767), 2 copies

Evidence: physical interaction evidence used in manual assertion (ECO:0000353); intact:EBI-15742640
References: PMID 19022904, PMID 22943793